Reaction class: C2c-C2c:S2a+*-*+X:C2b+X-C2b+X
KEGG reaction class RC02939 (atom-type changes at the reaction centre, the different atoms and the matched atoms)

Substrate-product pairs:
Trichloroethene / S-(1,2-Dichlorovinyl)glutathione

Reactions:
Trichloroethene + Glutathione <=> S-(1,2-Dichlorovinyl)glutathione + Hydrochloric acid (R07100)

Pathways:
Metabolism of xenobiotics by cytochrome P450 (rn00980)

Orthologs:
glutathione S-transferase [EC:2.5.1.18] (K00799)
prostaglandin-H2 D-isomerase / glutathione transferase [EC:5.3.99.2 2.5.1.18] (K04097)
glutathione S-transferase kappa 1 [EC:2.5.1.18] (K13299)
glutathione S-transferase P [EC:2.5.1.18] (K23790)
